Prediction of the Active Components and Possible Targets of Xanthii Fructus Based on Network Pharmacology for Use in Chronic Rhinosinusitis
Prediction of the Active Components and Possible Targets of Xanthii Fructus Based on Network Pharmacology for Use in Chronic Rhinosinusitis. Shun Ding, et al. Evid Based Complement Alternat Med. 2022;2022:4473231. PMC8917441, F11

Toll-like receptor signaling pathway. The red rectangle represents the Hub genes, and the green represents the predicted target genes.

Possible Homo sapiens genes, matched automatically to the figure's text: CD14, TOLLIP, TIRAP, POR, FADD
